Class: enzyme

Ligands:
1. Approved drug: alpelisib (inhibitor, inhibition; pIC50 6.6; human; PMID 23726034)
2. Approved drug: copanlisib (inhibitor, inhibition; pIC50 8.2; human; PMID 24170767)
3. Approved drug: duvelisib (inhibitor, inhibition; pIC50 7.6; human; PMID 24211136)
4. Approved drug: idelalisib (inhibitor, inhibition; pIC50 7.1; human; PMID 20959606)
5. Approved drug: inavolisib (inhibitor, inhibition; pKi 7.7; human)
6. AMG319 (inhibitor, inhibition; pIC50 6.1; human; PMID 25469863)
7. AS-252424 (inhibitor, inhibition; pIC50 7.5; human; PMID 16789742)
8. AZ2 (inhibitor, inhibition, selective; pKd 8.6; human; PMID 30718815)
9. AZ2 (inhibitor, inhibition, selective; pIC50 9.5; human; PMID 30718815)
10. AZD3458 (inhibitor, inhibition, selective; pIC50 9.1; human; PMID 29852070)
11. AZD6482 (inhibitor, inhibition; pIC50 6.0; human; PMID 22906130)
12. AZD7648 (inhibitor, inhibition; pIC50 7.3; human; PMID 31851518)
13. AZD8154 (inhibitor, inhibition; pIC50 9.1; human)
14. AZD8186 (inhibitor, inhibition; pIC50 6.2; human; PMID 25398829)
15. AZD8835 (inhibitor, inhibition; pIC50 7.1; human; PMID 26475521)
16. BGT-226 (inhibitor, inhibition; pIC50 7.4; human; PMID 22357447)
17. CZC 24832 (inhibitor, inhibition, selective; pKd 7.7; human; PMID 22544264)
18. CZC 24832 (inhibitor, inhibition, selective; pIC50 7.6; human; PMID 22544264)
19. DS-7423 (inhibitor, inhibition; pIC50 6.6; human; PMID 24504419)
20. KU-0060648 (inhibitor, inhibition; pIC50 6.2; human; PMID 23855836)
21. LY 294002 (inhibitor, inhibition; pIC50 5.5-5.9; human; PMID 19297156, 23855836)
22. NVP-CLR457 (inhibitor, inhibition; pIC50 8.1; human; PMID 35500094)
23. PI 3-Kg inhibitor (inhibitor, inhibition; pIC50 8.1; human; PMID 16127437)
24. PI 3-Kg inhibitor II (inhibitor, inhibition; pIC50 6.6; human; PMID 16127437)
25. PI-103 (inhibitor, inhibition; pIC50 7.8; human; PMID 19584227)
26. PIK-75 (inhibitor, inhibition; pIC50 7.1; human; PMID 16647110)
27. PIK-75 (inhibitor, inhibition; pIC50 7.4; human; PMID 17601739)
28. PP121 (inhibitor, inhibition; pIC50 6.0; human; PMID 18849971)
29. RV1729 (inhibitor, inhibition; pIC50 7.6; human)
30. RV6153 (inhibitor, inhibition; pIC50 7.6; human)
31. STK16-IN-1 (inhibitor, inhibition; pIC50 6.1; human; PMID 27082499)
32. TG-100-115 (inhibitor, inhibition; pIC50 7.1; human; PMID 17685602)
33. VS-5584 (inhibitor, inhibition, selective; pIC50 7.6; human; PMID 23270925)
34. ZSTK474 (inhibitor, inhibition; pIC50 7.3-7.3; human; PMID 16622124)
35. acalisib (inhibitor, inhibition; pIC50 5.9; human; PMID 24133210)
36. amdizalisib (inhibitor, inhibition; pIC50 7.4; human)
37. apitolisib (inhibitor, inhibition; pIC50 7.8; human; PMID 21981714)
38. berzosertib (inhibitor, inhibition; pKi 6.7; human; PMID 23222511)
39. bimiralisib (inhibitor, inhibition, selective; pKd 7.6; human)
40. bosmolisib (inhibitor, inhibition; pIC50 7.8; human; PMID 35288465)
41. compound 11j [PMID: 23021994] (inhibitor, inhibition; pIC50 7.2; human; PMID 23021994)
42. compound 15a [PMID: 32069401] (inhibitor, inhibition; pIC50 8.9; human; PMID 32069401)
43. compound 22 [PMID: 24754609] (inhibitor, inhibition, selective; pKi 8.7; human; PMID 24754609)
44. compound 27 [PMID: 35834807] (inhibitor, inhibition; pIC50 6.9; human; PMID 35834807)
45. compound 2q [PMID: 30986068] (inhibitor, inhibition; pIC50 5.4; human; PMID 30986068)
46. compound 41 [PMID: 31855425] (inhibitor, inhibition; pIC50 6.5; human; PMID 31855425)
47. compound 52 [PMID: 28541707] (inhibitor, inhibition; pIC50 6.8; human; PMID 28541707)
48. compound 5d [PMID: 31335136] (inhibitor, inhibition; pIC50 8.8; human; PMID 31335136)
49. compound 82 [PMID: 21332118] (inhibitor, inhibition; pIC50 8.3; human; PMID 21332118)
50. dactolisib (inhibitor, inhibition; pIC50 8.3; human; PMID 18606717)
51. dezapelisib (inhibitor, inhibition; pIC50 6.3; human)
52. eCF309 (inhibitor, inhibition; pIC50 5.9; human)
53. eganelisib (inhibitor, inhibition, selective; pKd 9.5; human; PMID 27660692)
54. fimepinostat (inhibitor, inhibition; pIC50 6.5; human; PMID 22693356)
55. izorlisib (inhibitor, inhibition; pIC50 7.4; human; PMID 21316229)
56. nemiralisib (inhibitor, inhibition; pIC50 5.2; human; PMID 26301626)
57. neolymphostin A (inhibitor, inhibition; pKd 8.5; human; PMID 30380865)
58. omipalisib (inhibitor, inhibition; pKi 7.6; human; PMID 24900173)
59. panulisib (inhibitor, inhibition; pIC50 6.7; human; PMID 25700704)
60. pictilisib (inhibitor, inhibition; pKi 7.4; human)
61. pictilisib (inhibitor, inhibition, family selective; pIC50 7.1; human; PMID 18754654)
62. pilaralisib (inhibitor, inhibition; pIC50 7.6; human)
63. puquitinib (inhibitor, inhibition; pIC50 7.1; human; PMID 28418085)
64. quinostatin (inhibitor, inhibition; pIC50 4.5; human; PMID 17462572)
65. samotolisib (inhibitor, inhibition; pIC50 7.6; human)
66. sapanisertib (inhibitor, inhibition; pIC50 6.7; human; PMID 22367541)
67. seletalisib (inhibitor, inhibition; pIC50 6.6; human; PMID 28442583)
68. serabelisib (inhibitor, inhibition; pIC50 5.0; human)
69. taselisib (inhibitor, inhibition; pKi 8.8; human)
70. taselisib (inhibitor, inhibition; pKi 9.0; human; PMID 23662903)
71. tenalisib (inhibitor, inhibition, selective; pIC50 7.6; human)
72. vulolisib (inhibitor, inhibition; pIC50 7.1; human)
73. wortmannin (inhibitor, inhibition; pKd 7.8; human; PMID 30380865)
74. zandelisib (inhibitor, inhibition; pIC50 6.3; human)

Target: phosphatidylinositol-4,5-bisphosphate 3-kinase catalytic subunit gamma
Family: Phosphatidylinositol-4,5-bisphosphate 3-kinase family; Phosphatidylinositol kinases
Genes: human PIK3CG; mouse Pik3cg; rat Pik3cg